A KEGG ortholog group

## Reactions catalysed
  ATP + D-Fructose 6-phosphate <=> ADP + D-Fructose 1,6-bisphosphate (R00756)
  D-Tagatose 6-phosphate + ATP <=> D-Tagatose 1,6-bisphosphate + ADP (R03236)
  CTP + D-Tagatose 6-phosphate <=> CDP + D-Tagatose 1,6-bisphosphate (R03237)
  UTP + D-Tagatose 6-phosphate <=> UDP + D-Tagatose 1,6-bisphosphate (R03238)
  ITP + D-Tagatose 6-phosphate <=> IDP + D-Tagatose 1,6-bisphosphate (R03239)
  ATP + beta-D-Fructose 6-phosphate <=> ADP + beta-D-Fructose 1,6-bisphosphate (R04779)

## Pathways
  Glycolysis / Gluconeogenesis (map00010)
  Pentose phosphate pathway (map00030)
  Fructose and mannose metabolism (map00051)
  Galactose metabolism (map00052)
  Methane metabolism (map00680)
  Metabolic pathways (map01100)
  Biosynthesis of secondary metabolites (map01110)
  Microbial metabolism in diverse environments (map01120)
  Carbon metabolism (map01200)
  Biosynthesis of amino acids (map01230)

## Modules
  Glycolysis (Embden-Meyerhof pathway), glucose => pyruvate (M00001)
  Formaldehyde assimilation, ribulose monophosphate pathway (M00345)

## Functional classification
  Enzymes > 2. Transferases > 2.7  Transferring phosphorus-containing groups > 2.7.1  Phosphotransferases with an alcohol group as acceptor > 2.7.1.11  6-phosphofructokinase

This ortholog is 6-phosphofructokinase 2.
KEGG ortholog K16370
Symbol: pfkB
EC: 2.7.1.11

## Genes in model organisms
  Escherichia coli K-12 MG1655: pfkB
  Mycobacterium tuberculosis H37Rv: pfkB

## Cross-references
  COG: COG1105
  GO: 0003872

## References
  Daldal F. Molecular cloning of the gene for phosphofructokinase-2 of Escherichia coli and the nature of a mutation, pfkB1, causing a high level of the enzyme. J Mol Biol 168:285-305 (1983) PMID:6310120
  Parducci RE et al. Evidence for a catalytic Mg2+ ion and effect of phosphate on the activity of Escherichia coli phosphofructokinase-2: regulatory properties of a ribokinase family member. Biochemistry 45:9291-9 (2006) doi:10.1021/bi060026o
